SLAMF1 (Homo sapiens): relations recorded in Comparative Toxicogenomics Database
Pathway Commons computed the links between genes from records about chemicals. Many just mean that two genes share a chemical or a treatment in the cited papers.

SLAMF1 is affected by (-)-demecolcine [PMID 23649840]; 1,4-phenylenediamine [PMID 20713136]; 1-chloro-2,4-dinitrobenzene [PMID 20713136]; CGP 52608 [PMID 28238834]; S-(1,2-dichlorovinyl)-L-cysteine [PMID 35811015]; Vincristine [PMID 23649840]; aflatoxin B1 [PMID 30157460]; benzo[a]pyrene [PMID 27901495]; copper(II) sulfate [PMID 19549813]; disodium selenite [PMID 18175754]; eugenol [PMID 20713136]; formaldehyde [PMID 23649840]; hydrogen peroxide [PMID 12414654]; lipopolysaccharide [PMID 25613284, 35811015]; menadione [PMID 12414654]; methotrexate [PMID 24449571]; nickel atom [PMID 25583101]; paracetamol [PMID 26690555]; protein kinase inhibitor [PMID 28003376]; tert-butyl hydroperoxide [PMID 12414654].
SLAMF1 is in a complex with RORA.